Pathway: molybdopterin biosynthesis
Organism: Erwinia tasmaniensis (strain DSM 17950 / CFBP 7177 / CIP 109463 / NCPPB 4357 / Et1/99)

Class: Cofactor biosynthesis

Member: Cyclic pyranopterin monophosphate synthase, gene moaC (ETA_22570), UniProt B2VBW5, EC 4.6.1.17
  (8S)-3',8-cyclo-7,8-dihydroguanosine 5'-triphosphate = cyclic pyranopterin phosphate + diphosphate [RHEA:49580]
  Function: Catalyzes the conversion of (8S)-3',8-cyclo-7,8-dihydroguanosine 5'-triphosphate to cyclic pyranopterin monophosphate (cPMP).
  Evidence for the pathway: by sequence model
